Automatic matches of the figure's words to Homo sapiens gene names (unchecked): MAP4K3, FBP1, PAEP, RASA1, SDHD, FBXO3

Caption: Putative genes involved in the uptake and initial catabolism of glucose, galactose, mannose, fructose, xylose, and arabinose into central metabolism. The gene annotations for pathways were collected from KEGG database () and MetaCyc database () for P. protegens Pf-5. The corresponding gene loci for the genes in the figure are shown in Table S1 in the supplemental material. Glucn, gluconate; 2-KGlucn, 2-ketogluconate; 2-KGlucnP, 2-keto-6-phosphogluconate; G6P, glucose 6-phosphate; 6P-Glucn, 6-phosphogluconate; F6P, fructose 6-phosphate; FBP, fructose 1,6-bisphosphate; DHAP, dihydroxyacetone-3-phosphate; GAP, glyceraldehyde 3-phosphate; F1P, fructose 1-phosphate; Pyr, pyruvate; PEP, phosphoenolpyruvate.
Paper: A Cyclic Metabolic Network in Pseudomonas protegens Pf-5 Prioritizes the Entner-Doudoroff Pathway and Exhibits Substrate Hierarchy during Carbohydrate Co-Utilization. Rebecca A. Wilkes, et al. Appl Environ Microbiol. 2019 Jan 1;85(1):e02084-18. PMC6293094, F1
Pathway figure: Putative genes involved in the uptake and initial catabolism of glucose, galactose, mannose, fructose, xylose, and arabinose into central metabolism
